# glutathione amide reductase
EC 1.8.1.16
Class: Oxidoreductases > Acting on a sulfur group of donors > With NAD+ or NADP+ as acceptor
Systematic name: glutathione amide:NAD+ oxidoreductase
Also called: GAR

Reaction
2 glutathione amide + NAD+ = glutathione amide disulfide + NADH + H+

Reactions in KEGG
2 Glutathione amide + NAD+ <=> Glutathione amide disulfide + NADH + H+ (R09561)

Substrates
glutathione amide; NAD+

Products
glutathione amide disulfide; NADH; H+

Comment
A dimeric flavoprotein (FAD). The enzyme restores glutathione amide disulfide, which is produced during the reduction of peroxide by EC 1.11.1.17 (glutathione amide-dependent peroxidase), back to glutathione amide (it catalyses the reaction in the opposite direction to that shown). The enzyme belongs to the family of flavoprotein disulfide oxidoreductases, but unlike other members of the family, which are specific for NADPH, it prefers NADH [1].

Orthologs
glutathione amide reductase (garB, K23076)

History
EC 1.8.1.16 created 2010

References
Vergauwen B et al. Characterization of glutathione amide reductase from Chromatium gracile. Identification of a novel thiol peroxidase (Prx/Grx) fueled by glutathione amide  redox cycling. J Biol Chem 276:20890-7 (2001) PMID:11399772
Vergauwen B et al. Crystallization and preliminary X-ray crystallographic analysis of glutathione amide reductase from Chromatium gracile. Acta Crystallogr D Biol Crystallogr 58:339-40 (2002) PMID:11807270
